Reaction: diphosphate (MNXM11) + Monoterpenol (MNXM19458) = Monoterpenyl diphosphate (MNXM726230) + H2O (WATER)
Not balanced or not checked.
Compounds:
- diphosphate (MNXM11; chebi:33019), HO7P2, charge -3, SMILES [H]OP(=O)([O-])OP(=O)([O-])[O-]
- Monoterpenol (MNXM19458; keggC:C00863), H4O*, charge 0, SMILES [H]O[*]([H])([H])[H]
- Monoterpenyl diphosphate (MNXM726230; seedM:cpd12337), HO7P2*, charge -2, SMILES [*]OP(=O)([O-])OP(=O)([O-])O[H]
- H2O (WATER; mnx:WATER), H2O, charge 0, SMILES [H]O[H]

The same reaction in each source database:
- ModelSEED: H2O + Monoterpenyl diphosphate = PPi + H+ + Monoterpenol

Names: Monoterpenyl-diphosphate pyrophosphohydrolase; R03016; monoterpenyl-diphosphatase
EC numbers: 3.1.7.3 (monoterpenyl-diphosphatase)
Source identifiers: ModelSEED rxn06295
MetaNetX MNXR147967
